ENO1 (Homo sapiens): relations recorded in Comparative Toxicogenomics Database
This database curates links between chemicals and genes. Its gene-to-gene pairs are inferred by rule, often only because both genes are linked to the same chemical, so the cited papers may not show a direct effect.

ENO1 has its expression controlled by FGF2 [PMID 37664457]; HIF1A [PMID 8955077, 9436976, 27287256]; INS [PMID 28628672]; MALAT1 [PMID 27287256]; NOG [PMID 27188386].
ENO1 has its state changed by AGL [PMID 24700805, 24802182]; AHR [PMID 8738555, 24802182]; ALDH2 [PMID 19374891, 25263579]; APP [PMID 17964426, 19374891]; AQP7 [PMID 11972053, 32406909]; AQP9 [PMID 11972053, 19341753, 32406909]; AS3MT [PMID 28537708, 32406909]; ATOX1 [PMID 15359738, 32278528]; ATP7A [PMID 11350187, 14985339, 15359738, 15467011, 15923132, 21336677 and 5 more]; ATP7B [PMID 15359738, 16549536, 24368744, 24522273, 32278528]; BGN [PMID 19374891, 35234341]; CA1 [PMID 14534351, 23720494]; CLDN3 [PMID 15359738, 23053666]; CLDN4 [PMID 15359738, 23053666]; CP [PMID 12572680, 19374891]; CTSL [PMID 23968587, 32406909]; CYP2C19 [PMID 20443640, 24350712, 27464947]; CYP3A4 [PMID 20443640, 27464947]; CYP3A5 [PMID 20443640, 27464947]; CYP3A7 [PMID 20443640, 27464947]; DEK [PMID 24802182, 28558019]; EGF [PMID 1502195, 14534351]; ESR1 [PMID 24802182, 31520823]; FAM66C [PMID 24802182, 34418280]; FGF21 [PMID 15902306, 24802182].
ENO1 has its state changed by FLOT1 [PMID 22669515, 25895662]; FLOT2 [PMID 22669515, 25895662]; G3BP1 [PMID 24802182, 35945655]; GSTO1 [PMID 16930657, 32406909]; HNF1B [PMID 24802182, 32623698]; HSPA1B [PMID 14534351, 16513158]; IFNA1 [PMID 14534351, 16005709]; IFNA13 [PMID 14534351, 16005709]; IFNG [PMID 14534351, 19306086]; IGF1 [PMID 24802182, 29330302]; IL1A [PMID 1502195, 9278552, 14534351]; IL1B [PMID 1502195, 14534351]; IL6 [PMID 14534351, 16513158, 20471814, 21333594]; INS [PMID 3511099, 7956951, 8725009, 8895337, 9589670, 11162573 and 20 more]; KCND2 [PMID 24802182, 34418280]; LEP [PMID 10965932, 14534351]; LPL [PMID 20628023, 24802182]; MCOLN1 [PMID 14534351, 20864526]; MIR182 [PMID 14534351, 22045813]; MIR183 [PMID 14534351, 22045813]; MIR23B [PMID 24802182, 34418280]; MIR96 [PMID 14534351, 22045813]; MTHFR [PMID 15359738, 24583748]; NAT2 [PMID 24802182]; NBDY [PMID 14534351, 23720494].
ENO1 has its state changed by NGB [PMID 14534351, 19154338]; NR0B2 [PMID 22062806, 24802182]; NR1I2 [PMID 24204015, 24802182, 26616219]; NUPR1 [PMID 16822955, 24802182]; OGA; OTUB1 [PMID 19374891, 35234341]; PKM [PMID 22574221, 24802182]; PNP [PMID 12928150, 19248796, 32406909]; PON2 [PMID 16185677, 24802182]; PPARA [PMID 20404010, 24802182]; PPARG [PMID 24802182, 32623698]; PPCDC [PMID 14534351, 23720494]; PSEN1 [PMID 14534351, 21239495]; RBP4 [PMID 24802182, 31228551]; RETN [PMID 14671216, 24802182]; RNASEL [PMID 24651439, 24802182]; SCO1 [PMID 15359738, 21563821]; SCO2 [PMID 15359738, 21563821, 23345593]; SELENBP1 [PMID 15359738, 23720494]; SGK2 [PMID 24204015, 24802182]; SLC11A2 [PMID 14534351, 19306086]; SLC2A1 [PMID 21265952, 23615963, 24802182]; SLC30A1 [PMID 14534351, 18615482]; SLC30A2 [PMID 14534351, 17065149, 17126599, 17349999, 19494234, 19496757]; SLC30A3 [PMID 14534351, 17349999].
ENO1 has its state changed by SLC30A5 [PMID 14534351, 17234632]; SLC30A8 [PMID 14534351, 16984975]; SLC31A1 [PMID 15359738, 25594011, 32278528]; SLC31A2 [PMID 15359738, 24522273]; SLC39A1 [PMID 11301334, 12888280, 14525987, 14534351, 15322118, 17126599 and 1 more]; SLC39A4 [PMID 12801924, 14534351, 14709598, 15322118, 17126599, 17202136]; SLC39A6 [PMID 12839489, 14534351, 17126599, 18272141]; SLC39A8 [PMID 14534351, 18390834]; SLC5A1 [PMID 23927891, 24802182]; SLC7A11 [PMID 19374891, 35234341]; SLCO1B1 [PMID 16479312, 32406909]; SMIM1 [PMID 15359738, 23720494]; TNF [PMID 7532385, 7956951, 14534351, 16513158, 19306086, 20943792 and 1 more]; TRPM7 [PMID 14534351, 30770447]; TRPV5 [PMID 14534351, 23968883]; TRPV6 [PMID 14534351, 21146870]; YWHAZ [PMID 24802182, 35945655].
ENO1 is affected by (Z)-3-butylidenephthalide [PMID 23770345]; 1,10-phenanthroline [PMID 19502547]; 14-Deoxy-11,12-didehydroandrographolide [PMID 22101062]; 2,3,7,8-tetrachlorodibenzodioxine [PMID 23152189, 32109520, 34747641]; 3,3',5-triiodo-L-thyronine [PMID 15507505]; 3,4-dihydroxybenzoic acid [PMID 16227210]; 3-isobutyl-1-methyl-7H-xanthine [PMID 28628672]; 4,4'-sulfonyldiphenol [PMID 31121516, 34186270]; 4-hydroxynon-2-enal; 5-Hydroxythalidomide; 5-aza-2'-deoxycytidine [PMID 17908484]; Arsenic [PMID 19818359]; Bisphenol B [PMID 34186270]; CD437 [PMID 12958071]; CGP 52608 [PMID 28238834]; CH-223191 [PMID 23152189]; Copper; DDT [PMID 26186133]; Delta(9)-tetrahydrocannabinol [PMID 18163980, 18454173]; FR900359 [PMID 37730182]; Glucose [PMID 24802182]; Lactic Acid [PMID 30851411]; Macrosphelide A; Resveratrol [PMID 15582268]; Rosiglitazone [PMID 19556978].
ENO1 is affected by Vitamin E [PMID 19244175]; Zinc deficiency; aflatoxin B1 [PMID 28458013]; all-trans-retinoic acid [PMID 16054129, 17051635, 21934132, 33167477]; alpha-naphthoflavone [PMID 23152189]; amphotericin B [PMID 16189267, 26259607]; aristolochic acid A [PMID 33212167]; arsenite(3-) [PMID 20196163, 32406909]; artenimol; azaspiracid [PMID 28939011]; benzatropine [PMID 34122009]; benzo[a]pyrene [PMID 16456883, 17292933, 18495319, 24464499, 27901495, 33278487]; bis(2-chloroethyl) sulfide [PMID 12884408]; bisphenol A [PMID 28628672, 30903817, 32145629, 34186270, 35999755, 37567409 and 1 more]; bisphenol F [PMID 34186270]; bufalin [PMID 23091618]; cadmium atom [PMID 10866824, 26259607]; cadmium dichloride [PMID 18560533, 24527689, 24982889, 25596134, 26259607]; caffeine [PMID 35688186]; chloroacetaldehyde [PMID 25596134]; chloropicrin [PMID 26352163]; cisplatin [PMID 26259607]; cobalt dichloride [PMID 19376846, 19502547, 22339908, 24386269]; cobalt(2+) sulfate [PMID 19502547]; crocidolite asbestos [PMID 29553831].
ENO1 is affected by curcumin [PMID 16880289]; cyclosporin A [PMID 21163907, 25562108, 26259607]; desferrioxamine B [PMID 16227210]; dexamethasone [PMID 28628672]; diallyl trisulfide [PMID 16344271]; diazinon [PMID 22964155]; dibenzo[a,l]pyrene [PMID 18495319]; dioxygen [PMID 10866824, 19502547, 20042640]; diuron [PMID 35967413]; dorsomorphin [PMID 27188386]; enzyme inhibitor [PMID 23301498]; ethanol [PMID 20621659]; fenofibrate [PMID 25596134]; hydrogen peroxide [PMID 20196163]; ibuprofen [PMID 18351690, 25596134]; indometacin [PMID 28628672]; irinotecan [PMID 18927307]; ivermectin [PMID 32959892]; lead(II) chloride [PMID 24419708]; mercury dichloride [PMID 26259607]; methotrexate [PMID 24736981]; methyl methanesulfonate [PMID 23649840]; motexafin gadolinium [PMID 16357179]; nickel atom [PMID 24768652, 25583101]; obeticholic acid [PMID 27939613].
ENO1 is affected by paracetamol [PMID 21420995, 33387578]; paraoxon [PMID 20931991]; perfluorooctanoic acid [PMID 36326898]; pinosylvin [PMID 23333577]; quercetin [PMID 17292933, 19207037]; retinoid [PMID 28886987]; ribonucleotide; silicon dioxide [PMID 25895662]; sodium arsenite [PMID 16456883, 17450228, 20050688, 23648393, 24866292, 26259607 and 3 more]; sunitinib [PMID 31533062]; tanespimycin [PMID 31370342]; thimerosal [PMID 27188386]; trichostatin A [PMID 24935251, 26272509, 27188386, 28542535]; triphenyltin analog [PMID 31634547]; urethane [PMID 28818685]; valproic acid [PMID 23179753, 24383497, 24935251, 26272509, 27188386]; vorinostat [PMID 20543569]; zinc acetate [PMID 16357179].
ENO1 is in a complex with G3BP1; RORA.